# T-box(Gly) regulon

Organism: Deinococcus geothermalis DSM 11300
Source: RegPrecise 3
Regulator type: RNA regulatory element
Size: 1 genes in 1 operons
Method: comparative genomics reconstruction; positions are relative to the first gene's start codon

Regulated operons:
Operon glyS
  Element: CCCCAGCGTTGATCC... at -255 (score 61.7)
  glyS (Dgeo_1716): Glycyl-tRNA synthetase (EC 6.1.1.14)

Biological process: Amino acid metabolism
Effector: Gly-tRNA
Regulator family: RF00230
Regulog: T-box(Gly) - Deinococcus-Thermus
